Amino sugar and nucleotide sugar metabolism; rn01100 Metabolic pathways; rn01110 Biosynthesis of secondary metabolites in Acinetobacter baumannii ATCC 19606 = CIP 70.34 = JCM 6841
Subsystem of Curated model of A. baumannii ATCC 19606 (BioModels MODEL2406250008), a genome-scale metabolic model of Acinetobacter baumannii ATCC 19606 = CIP 70.34 = JCM 6841. It holds 1 reaction and 1 gene.

- UDP-N-acetyl-alpha-D-glucosamine + H2O → N-Acetyl-D-mannosamine + UDP in the cytoplasm. UDP-N-acetyl-D-glucosamine 2-epimerase (EC 3.2.1.183), encoded by PROKKA_02080.